enabled by TIFAB Hsap PMID:32101751
GO-CAM causal activity model. Organism: Homo sapiens.
Gene products: MDM2, TIFAB, USP15

Activities:
1. deubiquitinase activity, enabled by USP15 [PMID 32101751]
   occurs in: cytoplasm [PMID 32101751]
   part of: protein deubiquitination [PMID 32101751]
2. K48-linked deubiquitinase activity, enabled by USP15 [PMID 32101751]
   input: MDM2 [PMID 32101751]
   part of: protein deubiquitination [PMID 32101751]
3. ubiquitin-specific protease binding, enabled by TIFAB [PMID 32101751]
   input: USP15 [PMID 32101751]
4. deubiquitinase activator activity, enabled by TIFAB [PMID 32101751]
   input: USP15 [PMID 32101751]
5. activity of TIFAB [PMID 32101751]
   is causally upstream of regulation of intrinsic apoptotic signaling pathway in response to osmotic stress by p53 class mediator [PMID 32101751]
6. protein binding, enabled by USP15 [PMID 32101751]
   input: TIFAB [PMID 32101751]
7. activity of USP15 [PMID 32101751]
   is causally upstream of step 8 (regulation of intrinsic apoptotic signaling pathway in response to osmotic stress by p53 class mediator) [PMID 32101751]
8. regulation of intrinsic apoptotic signaling pathway in response to osmotic stress by p53 class mediator
   occurs in: hematopoietic stem cell [PMID 32101751]
Other statements:
- TIFAB (located in cytoplasm) [PMID 32101751]